Organism: Homo sapiens
Category: Metabolic

## Compounds and other labels in the diagram
Aspirin

Pathway: Aspirin Drug Metabolism Pathway (SMP0145341, PW147009)